# Stat4 (signal transducer and activator of transcription 4)

Organism: Mus musculus
Source: PhosphoSitePlus regulatory sites

Modified sites with a known effect (3):
- K350 sumoylation: VKLRLLIkLPELNYQ | function: intracellular localization; activity, inhibited | process: cell growth, inhibited; transcription, altered | note: inhibits macrophage activation, inhibited growth and stability, inhibited nuclear translocation | PMID 36626227
- Y694 phosphorylation: TERGDKGyVPSVFIP | function: activity, induced; molecular association, regulation; intracellular localization; activity, inhibited; phosphorylation | process: cell differentiation, altered; transcription, altered; cell growth, altered | protein binding: FHL1 iso1 (induced) | other binding: DNA (induced) | note: phosphorylation of STAT4 S722 | PMID 10961885; 12213961; 15963787
- S722 phosphorylation: PSDLLPMsPSAYAVL | function: activity, induced | process: cell differentiation, altered; transcription, altered | PMID 10961885; 12213961

Protein type: DNA-binding; Transcription factor
UniProt: P42228
